Pathway: L-serine biosynthesis
Organism: Haemophilus influenzae (strain ATCC 51907 / DSM 11121 / KW20 / Rd)

Class: Amino-acid biosynthesis

Sub-pathway: L-serine from 3-phospho-D-glycerate
Step 1 of 3: D-3-phosphoglycerate dehydrogenase, gene serA (HI_0465), UniProt P43885, EC 1.1.1.95, 1.1.1.399
  (2R)-3-phosphoglycerate + NAD(+) = 3-phosphooxypyruvate + NADH + H(+) [RHEA:12641]
  (R)-2-hydroxyglutarate + NAD(+) = 2-oxoglutarate + NADH + H(+) [RHEA:49612]
  Regulation: In bacteria displays feedback inhibition by L-serine.
  Function: Catalyzes the reversible oxidation of 3-phospho-D-glycerate to 3-phosphonooxypyruvate, the first step of the phosphorylated L-serine biosynthesis pathway. Also catalyzes the reversible oxidation of 2-hydroxyglutarate to 2-oxoglutarate.
Step 2 of 3: Phosphoserine aminotransferase, gene serC (HI_1167), UniProt P44336, EC 2.6.1.52
  O-phospho-L-serine + 2-oxoglutarate = 3-phosphooxypyruvate + L-glutamate [RHEA:14329]
  4-(phosphooxy)-L-threonine + 2-oxoglutarate = (R)-3-hydroxy-2-oxo-4-phosphooxybutanoate + L-glutamate [RHEA:16573]
  Cofactors: pyridoxal 5'-phosphate
  Location: Cytoplasm
  Evidence for the pathway: by sequence model
Step 3 of 3: Phosphoserine phosphatase, gene serB (HI_1033), UniProt P44997, EC 3.1.3.3
  O-phospho-L-serine + H2O = L-serine + phosphate [RHEA:21208]
  O-phospho-D-serine + H2O = D-serine + phosphate [RHEA:24873]
  Cofactors: Mg(2+)
  Function: Catalyzes the dephosphorylation of phosphoserine (P-Ser).
